MNXR192786: dihydroisopentenyldehydrorhodopin:acceptor 3,4-oxidoreductase

Reaction: Reduced acceptor (MNXM1102419) + isopentenyldehydrorhodopin (MNXM149087) = dihydroisopentenyldehydrorhodopin (MNXM149031) + Acceptor (MNXM8975)
Not balanced or not checked.
Compounds:
- Reduced acceptor (MNXM1102419; keggC:C00030)
- isopentenyldehydrorhodopin (MNXM149087; chebi:87162), C45H64O, charge 0, SMILES CC(C)=CCC/C(C)=C/C=C/C(C)=C/C=C/C(C)=C/C=C/C=C(C)/C=C/C=C(C)/C=C/C=C(C)/C=C/[C@H](CC=C(C)C)C(C)(C)O
- dihydroisopentenyldehydrorhodopin (MNXM149031; chebi:87163), C45H66O, charge 0, SMILES CC(C)=CCC/C(C)=C/C=C/C(C)=C/C=C/C(C)=C/C=C/C=C(C)/C=C/C=C(C)/C=C/C=C(\C)CC[C@H](CC=C(C)C)C(C)(C)O
- Acceptor (MNXM8975; keggC:C00028)
EC numbers: 1.3.99.37 (1-hydroxy-2-isopentenylcarotenoid 3,4-desaturase)

The same reaction in each source database:
- KEGG R12708 (dihydroisopentenyldehydrorhodopin:acceptor 3,4-oxidoreductase): Dihydroisopentenyldehydrorhodopin + Acceptor <=> Isopentenyldehydrorhodopin + Reduced acceptor
